Data on one enzyme class from the literature (BRENDA) (part 3 of 3)
Reaction: CTP + phosphatidate = diphosphate + CDP-diacylglycerol

Zhou, Y.; Peisker, H.; Weth, A.; Baumgartner, W.; Doermann, P.; Frentzen, M. Extraplastidial cytidinediphosphate diacylglycerol synthase activity is required for vegetative development in Arabidopsis thaliana (2013), Plant J., 75, 867-879.
Organisms: Arabidopsis thaliana
Natural substrates and products: CTP + phosphatidate -> diphosphate + CDP-diacylglycerol
Substrates and products: CTP + 1,2-dioleoyl phosphatidic acid -> diphosphate + CDP-dioleoylglycerol; CTP + 1,2-dipalmitoyl phosphatidic acid -> diphosphate + CDP-dipalmitoylglycerol (best substrate); CTP + 1-palmitoyl-2-oleoyl phosphatidic acid -> diphosphate + CDP-1-palmitoyl-2-oleoylglycerol (best substrate); decreasing activity in the order 1,2-dioleoyl phosphatidic acid, 1-palmitoyl-2-oleoyl phosphatidic acid, 1,2-dipalmitoyl phosphatidic acid; the extraplastidial isoforms are most active with the 18:1/18:1 species of phosphatidates and their activities decreases in the order of 16:0/18:1 phosphatidate to 16:0/16:0 phosphatidate
Metals and ions: Mg2+ (required, highest activity at 2-5 mM Mg2+ and 0.5% Triton X-100); Mg2+ (required, highest activity at 25 mM Mg2+ and 0.5% Triton X-100); Mg2+ (required, highest activity at 2-5 mM); Mg2+ (required, highest activity at 25 mM)
Activators (+): Triton X-100 (stimulation, highest activity at 2-5 mM Mg2+ and 0.5% Triton X-100); Triton X-100 (stimulation, highest activity at 25 mM Mg2+ and 0.5% Triton X-100); Triton X-100 (highest activity at 0.5%)
Function: evolution (isoforms of CDS are located in plastids, mitochondria and the endomembrane system of plants and are encoded by five genes in Arabidopsis. Two genes have previously been shown to code for the plastidial isoforms which are indispensable for the biosynthesis of plastidial phosphatidylglycerol, and thus biogenesis and function of thylakoid membranes. the extraplastidial CDS isoforms, encoded by CDS1 and CDS2 which are constitutively expressed contrary to CDS3. These closely related CDS genes code for membrane proteins located in the endoplasmic reticulum and possess very similar enzymatic properties); malfunction (the seedling lethal phenotype of the cds1cds2 double mutant shows that plant cells require at least one catalytically active microsomal CDS isoform for cell division and expansion. According to the altered glycerolipid composition of the double mutant in comparison with wild-type seedlings, it is likely that the drastic decrease in the level of phosphatidylinositol and the increase in phosphatidic acid cause defects in cell division and expansion. The cds1cds2 double mutant is seedling lethal, phenotypes, overview. The seedling-lethal phenotype of cds1cds2 double mutants can be rescued by inducing the expression of a functional CDS1 or CDS2 gene); physiological function (Arabidopsis mutants lacking either one or both CDS1 and CDS2 genes clearly show that these two genes have redundant functions. As reflected in the seedling lethal phenotype of the cds1cds2 double mutant, plant cells require at least one catalytically active microsomal CDS isoform for cell division and expansion); physiological function (cytidine diphosphate diacylglycerol synthase (CDS) catalyzes the activation of phosphatidic acid to CDP-diacylglycerol, a central intermediate in glycerolipid biosynthesis in prokaryotic and eukaryotic organisms. CDP-diacylglycerol is the precursor to phosphatidylinositol, phosphatidylglycerol, and cardiolipin of eukaryotic phospholipids that are essential for various cellular functions)
Localisation: endoplasmic reticulum; endoplasmic reticulum membrane (membrane-bound); microsome; the extraplastidial CDS proteins of Arabidopsis thaliana lack typical N-terminal targeting sequences
Source tissue: constitutive expression; seedling
Variants: generation of a T-DNA insertion (in the 5' untranslated region) mutant of CDS1, the cds1cds2 double mutant is seedling lethal, phenotypes, overview. The seedling-lethal phenotype of cds1cds2 double mutants can be rescued by inducing the expression of a functional CDS1 or CDS2 gene; generation of a T-DNA insertion (in the 5' untranslated region) mutant of CDS2, the cds1cds2 double mutant is seedling lethal, phenotypes, overview. The seedling-lethal phenotype of cds1cds2 double mutants can be rescued by inducing the expression of a functional CDS1 or CDS2 gene
pH optimum: 7.5; 8
Cloning: transient expression of GFP-tagged CDS1 in tobacco leaf epidermal cells; transient expression of GFP-tagged CDS2 in tobacco leaf epidermal cells

Liu, Y.; Wang, W.; Shui, G.; Huang, X. CDP-diacylglycerol synthetase coordinates cell growth and fat storage through phosphatidylinositol metabolism and the insulin pathway (2014), PLoS Genet., 10, e1004172.
Organisms: Drosophila melanogaster
Natural substrates and products: CTP + phosphatidate -> diphosphate + CDP-diacylglycerol
Function: malfunction (loss of CdsA function causes significant accumulation of neutral lipids in many tissues along with reduced cell/organ size. These phenotypes can be traced back to reduced phosphatidylinositol levels and, subsequently, low insulin pathway activity. Overexpressing CdsA rescues the fat storage and cell growth phenotypes of insulin pathway mutants. A diacylglycerol-to-phosphatidylethanolamine route mediated by the choline/ethanolamine phosphotransferase Bbc may contribute to the growth of fat cells in silenced CdsA RNAi. CdsA RNAi affects phosphatidylinositol metabolism and insulin pathway activity, strong salivary gland fat storage phenotype of CdsA RNAi. CdsA mutations affect salivary gland fat storage and cell size. But loss of function of CdsA does not affect fat cell lipid storage and growth); physiological function (loss of CdsA function causes significant accumulation of neutral lipids in many tissues along with reduced cell/organ size. These phenotypes can be traced back to reduced phosphatidylinositol levels and, subsequently, low insulin pathway activity. Overexpressing CdsA rescues the fat storage and cell growth phenotypes of insulin pathway mutants. CdsA regulates salivary gland fat storage and cell size); physiological function (the enzyme diverts phosphatidic acid from triacylglycerol synthesis to phosphatidylinositol synthesis and coordinates cell growth and fat storage. Enzyme CdsA coordinates cell/tissue growth and lipid storage through the insulin pathway. The enzyme is important for the phototransduction pathway. CdsA regulates salivary gland fat storage and cell size)
Source tissue: brain; eye (high enzyme content); fat body; hindgut; insect tracheal system; malpighian tubule; CdsA is widely expressed in different larval tissues. Broad expression of CdsA; muscle; proventriculus; salivary gland

Lilley, A.C.; Major, L.; Young, S.; Stark, M.J.; Smith, T.K. The essential roles of cytidine diphosphate-diacylglycerol synthase in bloodstream form Trypanosoma brucei (2014), Mol. Microbiol., 92, 453-470.
Organisms: Trypanosoma brucei brucei, Trypanosoma brucei brucei 927 / 4 GUTat10.1 / TREU927
Natural substrates and products: CTP + phosphatidate -> diphosphate + CDP-diacylglycerol [Trypanosoma brucei brucei, Trypanosoma brucei brucei 927 / 4 GUTat10.1 / TREU927]
Function: evolution (Trypanosoma cruzi and Leishmaniasp. have both a eukaryotic and prokaryotic version, but Trypanosoma brucei has likely lost its prokaryotic homologue in the recent past) [Trypanosoma brucei brucei]; malfunction (biochemical phenotype of the TbCDS conditional knockout, overvie. Lipid extracts from TbCDS CKO have a similar distribution of molecular species to that of wild-type cells across the phospholipid classes to that of wild-type cells, but an increase in diacylglycerols and triacylglycerols i detected. The decrease in CDS activity causes a marked reduction in phosphatidylinositol levels, the disproportional reduction implies the C36:1 species turns over faster than the C40:4 species. Incorporation of [3H]inositol into phosphatidylinositol and phosphatidylinositol phosphate seems relatively unaffected in the TbCDS CKO, but the mutant shows a significant reduction in flux through the GPI pathway) [Trypanosoma brucei brucei]; metabolism (cytidine diphosphate diacylglycerol (CDP-DAG) is a central lipid intermediate for several pathways in both prokaryotes and eukaryotes, being produced by CDP-DAG synthase) [Trypanosoma brucei brucei]; physiological function (TbCDS is essential for formation of glycosylphosphatidylinositol intermediates. The enzyme is required for synthesis of CDP-DAG for the synthesis of the bulk of phosphatidylinositol in the cell, it produces CDP-DAG required for the endoplasmic reticulum localized phosphatidylinositol synthase to make phosphatidylinositol for GPI anchors) [Trypanosoma brucei brucei]
Localisation: endoplasmic reticulum (between the nucleus and the kinetoplast) [Trypanosoma brucei brucei]; Golgi apparatus [Trypanosoma brucei brucei]; membrane (an integral membrane protein with multiple membrane spanning domains) [Trypanosoma brucei brucei]
Variants: generation of a conditional CDS knockout in the bloodstream form parasite, phenotype, overview [Trypanosoma brucei brucei]
Subunits: x * 46000, SDS-PAGE [Trypanosoma brucei brucei]
Molecular weight: 46000 Da (x * 46000, SDS-PAGE) [Trypanosoma brucei brucei]
Cloning: gene Tb927.7.220, DNA and amino acid sequence determination and analysis, phylogenetic tree. The protozoan homologous have N-terminal extensions as well as several insertions, making these gene products significantly larger than the average prokaryotic CDS. TbCDS gene Tb927.7.220 can complement the Saccharomyces cerevisiae cds1::KanMX knockout. Recombinant expression of HA-tagged enzyme in enzyme-deficient cells [Trypanosoma brucei brucei]

Blunsom, N.J.; Gomez-Espinosa, E.; Ashlin, T.G.; Cockcroft, S. Mitochondrial CDP-diacylglycerol synthase activity is due to the peripheral protein, TAMM41 and not due to the integral membrane protein, CDP-diacylglycerol synthase 1 (2018), Biochim. Biophys. Acta Mol. Cell Biol. Lipids, 1863, 284-298 .
Organisms: Rattus norvegicus
Natural substrates and products: CTP + phosphatidate -> diphosphate + CDP-diacylglycerol
Function: malfunction (enzyme knockdown results in decreased mitochondrial CDP diacylglycerol synthase activity, decreased cardiolipin levels and a decrease in oxygen consumption)
Localisation: mitochondrion
Source tissue: brain; H9c2 cell; heart; liver
Subunits: x * 55000, SDS-PAGE

Blunsom, N.J.; Cockcroft, S. CDP-diacylglycerol synthases (CDS) gateway to phosphatidylinositol and cardiolipin synthesis (2020), Front. Cell Dev. Biol., 8, 63 .
Organisms: Aeropyrum pernix, Drosophila melanogaster, Eimeria falciformis, Saccharomyces cerevisiae, Schizosaccharomyces pombe, Streptococcus mitis, Streptococcus oralis, Thermotoga maritima, Toxoplasma gondii, Trypanosoma brucei brucei, Arabidopsis thaliana, Danio rerio, Escherichia coli, Homo sapiens
Natural substrates and products: CTP + phosphatidate -> diphosphate + CDP-diacylglycerol [Drosophila melanogaster, Saccharomyces cerevisiae, Schizosaccharomyces pombe, Thermotoga maritima, Streptococcus mitis, Streptococcus oralis, Trypanosoma brucei brucei, Aeropyrum pernix, Toxoplasma gondii, Homo sapiens, Arabidopsis thaliana, Danio rerio, Escherichia coli, Eimeria falciformis]
Metals and ions: divalent cations are essential for activity [Schizosaccharomyces pombe]
Function: malfunction (enzyme knockout causes abnormal heart development, specifically a defect in heart valve formation) [Danio rerio]; malfunction (enzyme mutations cause resistance to daptomycin) [Streptococcus mitis, Streptococcus oralis]; metabolism (the enzyme is critical for maintaining phosphoinositide levels during phospholipase C signaling) [Drosophila melanogaster, Saccharomyces cerevisiae, Schizosaccharomyces pombe, Thermotoga maritima, Streptococcus mitis, Streptococcus oralis, Trypanosoma brucei brucei, Aeropyrum pernix, Toxoplasma gondii, Homo sapiens, Arabidopsis thaliana, Danio rerio, Escherichia coli, Eimeria falciformis]; physiological function (the enzyme is essential for embryogenesis, phototransduction, metamorphosis, and spermatogenesis) [Drosophila melanogaster]; physiological function (the enzyme participates in regulating heart valve formation through mediating PINK1-dependent mitophagy) [Danio rerio]
Localisation: apicoplast [Toxoplasma gondii, Eimeria falciformis]; endoplasmic reticulum [Drosophila melanogaster, Saccharomyces cerevisiae, Schizosaccharomyces pombe, Trypanosoma brucei brucei, Toxoplasma gondii, Homo sapiens, Arabidopsis thaliana, Eimeria falciformis]; Golgi apparatus [Trypanosoma brucei brucei]; membrane (integral membrane protein) [Drosophila melanogaster, Saccharomyces cerevisiae, Schizosaccharomyces pombe, Thermotoga maritima, Streptococcus mitis, Streptococcus oralis, Trypanosoma brucei brucei, Aeropyrum pernix, Toxoplasma gondii, Homo sapiens, Arabidopsis thaliana, Escherichia coli, Eimeria falciformis]; mitochondrion [Danio rerio]
Source tissue: eye [Drosophila melanogaster]
Subunits: x * 27000, SDS-PAGE [Escherichia coli]; homodimer (2 * 52000, SDS-PAGE) [Saccharomyces cerevisiae]
pH optimum: 7.5 [Schizosaccharomyces pombe]

Kong, P.; Ufermann, C.M.; Zimmermann, D.L.M.; Yin, Q.; Suo, X.; Helms, J.B.; Brouwers, J.F.; Gupta, N. Two phylogenetically and compartmentally distinct CDP-diacylglycerol synthases cooperate for lipid biogenesis in Toxoplasma gondii (2017), J. Biol. Chem., 292, 7145-7159 .
Organisms: Toxoplasma gondii
Natural substrates and products: CTP + phosphatidate -> diphosphate + CDP-diacylglycerol
Function: malfunction (enzyme mutants show a defective growth due to impaired replication)
Localisation: apicoplast (isoform CDS2); endoplasmic reticulum (isoform CDS1)

Xu, Y.; Mak, H.Y.; Lukmantara, I.; Li, Y.E.; Hoehn, K.L.; Huang, X.; Du, X.; Yang, H. CDP-DAG synthase 1 and 2 regulate lipid droplet growth through distinct mechanisms (2019), J. Biol. Chem., 294, 16740-16755 .
Organisms: Homo sapiens
Natural substrates and products: CTP + phosphatidate -> diphosphate + CDP-diacylglycerol
Function: malfunction (isoform CDS2 deficiency, but not isoform CDS1 deficiency, promotes the lipid droplet association of diacylglycerol-O-acyltransferase 2 and glycerol-3-phosphateacyltransferase 4 and impairs initial lipid droplet maturation)
Localisation: endoplasmic reticulum
Source tissue: HEK-293T cell; HeLa cell

Laurinyecz, B.; Peter, M.; Vedelek, V.; Kovacs, A.L.; Juhasz, G.; Maroy, P.; Vigh, L.; Balogh, G.; Sinka, R. Reduced expression of CDP-DAG synthase changes lipid composition and leads to male sterility in Drosophila (2016), Open Biology, 6, 50169 .
Organisms: Drosophila melanogaster
Natural substrates and products: CTP + phosphatidate -> diphosphate + CDP-diacylglycerol
Function: malfunction (enzyme mutants show defects in spermatid individualization and enlargement of mitochondria and the axonemal sheath of the spermatids)
Source tissue: testis

Jiao, H.; Yin, Y.; Liu, Z. Structures of the mitochondrial CDP-DAG synthase Tam41 suggest a potential lipid substrate pathway from membrane to the active site (2019), Structure, 27, 1258-1269 .
Organisms: Schizosaccharomyces pombe, Schizosaccharomyces pombe 972
Natural substrates and products: CTP + phosphatidate <=> diphosphate + CDP-diacylglycerol [Schizosaccharomyces pombe, Schizosaccharomyces pombe 972]; diphosphate + CDP-diacylglycerol <=> CTP + phosphatidate [Schizosaccharomyces pombe, Schizosaccharomyces pombe 972]
Substrates and products: CTP + 1,2-dioleoyl-sn-glycero-3-phosphate -> diphosphate + CDP-1,2-dioleoylglycerol [Schizosaccharomyces pombe, Schizosaccharomyces pombe 972]; the enzyme does not bind phosphatidylserine, phosphatidylethanolamine, or phosphatidylcholine [Schizosaccharomyces pombe, Schizosaccharomyces pombe 972]
Metals and ions: Mg2+ (highest activity with Mg2+, 2 mM used in assay conditions) [Schizosaccharomyces pombe]
Inhibitors (-): EDTA (the enzyme activity is almost completely inhibited when EDTA is added to the reaction) [Schizosaccharomyces pombe]
KM: 0.094 mM for phosphatidate (at pH 7.5 and 30°C) [Schizosaccharomyces pombe]; 0.26 mM for CTP (at pH 7.5 and 30°C) [Schizosaccharomyces pombe]
Localisation: mitochondrion [Schizosaccharomyces pombe]
Variants: F240A (the mutant retains about 47% of wild type activity) [Schizosaccharomyces pombe]; K156A (the mutant retains 6.81% of wild type activity) [Schizosaccharomyces pombe]; K183A (the mutant enzyme is almost inactive) [Schizosaccharomyces pombe]; Q254A (the mutant enzyme is almost inactive) [Schizosaccharomyces pombe]; R180A (the mutant enzyme is almost inactive) [Schizosaccharomyces pombe]; R245A (the mutant retains 29.89% of wild type activity) [Schizosaccharomyces pombe]; Y144A (the mutant enzyme is almost inactive) [Schizosaccharomyces pombe]
pH optimum: 7.5 [Schizosaccharomyces pombe]
Crystal structure: hanging drop vapor diffusion method, apoenzyme using 15% (w/v) Tacsimate, pH 7.0, 20 mM CdCl2. CTP-bound enzyme using 0.1 M HEPES-Na, pH 7.5, 9% (w/v) tacsimate, pH 7.0 and 2% (w/v) PEG3350 [Schizosaccharomyces pombe]
Cloning: expressed in Escherichia coli BL21(DE3) cells [Schizosaccharomyces pombe]
Purification: Ni-NTA column chromatography and Superdex 200 gel filtration [Schizosaccharomyces pombe]

Enzyme: EC 2.7.7.41: phosphatidate cytidylyltransferase.
Zhou 2013, Protein: CDS1 (O04928), CDS2 (O49639), CDS3 (Q1PE48)
Zhou 2013, Names used: CDS; CDS1; CDS2; CDS3; cytidinediphosphate diacylglycerol synthase
Liu 2014, Protein: Cds (P56079)
Liu 2014, Names used: CDP-diacylglycerol synthetase; CDS; CdsA
Lilley 2014, Protein: Tb07.8P12.300;Tb927.7.220 (Q57U32) [Trypanosoma brucei brucei, Trypanosoma brucei brucei 927 / 4 GUTat10.1 / TREU927]
Lilley 2014, Names used: CDP-DAG synthase [Trypanosoma brucei brucei]; CDS [Trypanosoma brucei brucei]; Tb927.7.220 [Trypanosoma brucei brucei]; TbCDS [Trypanosoma brucei brucei]
Blunsom 2018, Protein: Tamm41 (D3ZKT0)
Blunsom 2018, Names used: CDP diacylglycerol synthase; TAMM41
Blunsom 2020, Protein: CDS1 (O04928), CDS2 (O49639), CDS3 (Q1PE48), CDS4 (Q94A03), CDS5 (Q9M001) [Arabidopsis thaliana]; tamm41 (Q3B7H2) [Danio rerio]; cdsA (P0ABG1) [Escherichia coli]; CDS1 (Q92903), Q95674 [Homo sapiens]
Blunsom 2020, Names used: CarS [Aeropyrum pernix]; CDP-DAG synthase [Drosophila melanogaster, Saccharomyces cerevisiae, Schizosaccharomyces pombe, Thermotoga maritima, Streptococcus mitis, Streptococcus oralis, Trypanosoma brucei brucei, Aeropyrum pernix, Toxoplasma gondii, Homo sapiens, Arabidopsis thaliana, Danio rerio, Escherichia coli, Eimeria falciformis]; CDP-diacylglycerol synthase [Drosophila melanogaster, Saccharomyces cerevisiae, Schizosaccharomyces pombe, Thermotoga maritima, Streptococcus mitis, Streptococcus oralis, Trypanosoma brucei brucei, Aeropyrum pernix, Toxoplasma gondii, Homo sapiens, Arabidopsis thaliana, Danio rerio, Escherichia coli, Eimeria falciformis]; CDS [Drosophila melanogaster, Saccharomyces cerevisiae, Schizosaccharomyces pombe, Thermotoga maritima, Streptococcus mitis, Streptococcus oralis, Trypanosoma brucei brucei, Aeropyrum pernix, Arabidopsis thaliana, Danio rerio, Escherichia coli, Eimeria falciformis]; CDS1 (isoform) [Toxoplasma gondii, Homo sapiens, Arabidopsis thaliana, Eimeria falciformis]; CDS2 (isoform) [Toxoplasma gondii, Arabidopsis thaliana, Homo sapiens, Eimeria falciformis]; CDS3 (isoform) [Arabidopsis thaliana]; Cds4 (isoform) [Arabidopsis thaliana]; Cds5 (isoform) [Arabidopsis thaliana]; CdsA [Drosophila melanogaster, Saccharomyces cerevisiae, Thermotoga maritima, Streptococcus mitis, Streptococcus oralis, Escherichia coli]; Tam41 [Schizosaccharomyces pombe]; TAMM41 [Danio rerio]; YnbD [Escherichia coli]
Kong 2017, Protein: A0A191SG65, A0A192XRE2
Kong 2017, Names used: CDP-DAG synthase; CDS1 (isoform); CDS2 (isoform)
Xu 2019, Protein: CDS2 (O95674), CDS1 (Q92903)
Xu 2019, Names used: CDP-DAG synthase; CDS1 (isoform); CDS2 (isoform)
Laurinyecz 2016, Protein: Cds (P56079)
Laurinyecz 2016, Names used: CDP-DAG synthase; CDP-diacylglycerol synthase; CdsA
Jiao 2019, Protein: tam41 (O74339) [Schizosaccharomyces pombe, Schizosaccharomyces pombe 972]
Jiao 2019, Names used: CDP-DAG synthase [Schizosaccharomyces pombe]; CDS [Schizosaccharomyces pombe]; Tam41 [Schizosaccharomyces pombe]